MNXR167509: reaction in the MetaNetX namespace

Reaction: 1,2-di-(9Z-octadecenoyl)-sn-glycero-3-phosphocholine (MNXM1364449) + 1-O-hexadecyl-2-O-methyl-sn-glycerol (MNXM146847) = (9Z-octadecenoyl)-sn-glycero-3-phosphocholine (MNXM145537) + 1-O-hexadecyl-2-O-methyl-3-(9Z)-octadecenoyl-sn-glycerol (MNXM146846)
Not balanced or not checked.
Compounds:
- 1,2-di-(9Z-octadecenoyl)-sn-glycero-3-phosphocholine (MNXM1364449; chebi:74669), C44H84NO8P, charge 0, SMILES CCCCCCCC/C=C\CCCCCCCC(=O)OC[C@H](COP(=O)([O-])OCC[N+](C)(C)C)OC(=O)CCCCCCC/C=C\CCCCCCCC
- 1-O-hexadecyl-2-O-methyl-sn-glycerol (MNXM146847; chebi:76063), C20H42O3, charge 0, SMILES CCCCCCCCCCCCCCCCOC[C@H](CO)OC
- (9Z-octadecenoyl)-sn-glycero-3-phosphocholine (MNXM145537; chebi:76083), C8H18NO6P*2, charge 0, SMILES [*]OC[C@H](COP(=O)([O-])OCC[N+](C)(C)C)O[*]
- 1-O-hexadecyl-2-O-methyl-3-(9Z)-octadecenoyl-sn-glycerol (MNXM146846; chebi:76064), C38H74O4, charge 0, SMILES CCCCCCCC/C=C\CCCCCCCC(=O)OC[C@@H](COCCCCCCCCCCCCCCCC)OC

The same reaction in each source database:
- Rhea 38723: 1-O-hexadecyl-2-O-methyl-sn-glycerol + 1,2-di-(9Z-octadecenoyl)-sn-glycero-3-phosphocholine = 1-O-hexadecyl-2-O-methyl-3-(9Z)-octadecenoyl-sn-glycerol + (9Z-octadecenoyl)-sn-glycero-3-phosphocholine
